MNXR171037: reaction in the MetaNetX namespace

Reaction: 1-docosanoylglycerol + H2O = H(+) + docosanoate + glycerol
Mass and charge balanced.
Compounds:
- 1-docosanoylglycerol (MNXM126223; chebi:142497), C25H50O4, charge 0, SMILES CCCCCCCCCCCCCCCCCCCCCC(=O)OCC(O)CO
- H2O (WATER; mnx:WATER), H2O, charge 0, SMILES [H]O[H]
- H(+) (MNXM1; mnx:PROTON), H, charge 1, SMILES [H+]
- docosanoate (MNXM7102; chebi:23858), C22H43O2, charge -1, SMILES CCCCCCCCCCCCCCCCCCCCCC(=O)[O-]
- glycerol (MNXM89612; chebi:17754), C3H8O3, charge 0, SMILES OCC(O)CO

The same reaction in each source database:
- Rhea 58080: 1-docosanoylglycerol + H2O = docosanoate + glycerol + H(+)
